Cell death pathways by Ehrlichia spp
Obligate intracellular bacteria and host cell death pathways—the matter of life and death. Manuela Szperlinski, et al. Cell Tissue Res. 2025 Nov 8;402(3). PMC12727909, F5

Modulation of cell death pathways by Ehrlichia spp. Ehrlichia spp. manage to avoid the degradation of their replicative compartment by the cellular machinery using different T4SS effector proteins, such as Etf-3-dependent inhibition of lysosomal recruitment and Etf-2 to prevent vacuole maturation. Interestingly, Etf-1 is not involved in these pathways, but rather in the inhibition of the intrinsic apoptosis pathway. The T1SS is also employed to secrete effector proteins, such as TRP47, TRP32, and TRP120, to ensure host cell survival

Automatic matches of the figure's words to Homo sapiens gene names (unchecked): ETF1, XIAP, BAX, APC, RAB5A, RAB15
